Organism: Mus musculus
Source: PhosphoSitePlus kinase-substrate dataset
Notation: residue and position, then seven residues on each side, with modifiable residues in lower case

Substrates (10):
- Foxo3 (forkhead box O3): T32 QSRPRSCtWPLQRPE (in vivo, human kinase)
- Kcnj1 (potassium inwardly-rectifying channel, subfamily J, member 1): S25 RQRARLVsKDGRCNI in IRK (in vivo and in vitro)
- Map2k4 (mitogen-activated protein kinase kinase 4): S78 IERLRTHsIESsGKL (in vitro, rat kinase); S78 IERLRTHsIESsGKL (in vivo)
- Map3k3 (mitogen-activated protein kinase kinase kinase 3): S166 EPRSRHLsVsSQNPG (in vivo and in vitro, human kinase); S337 DPRGRLRsADsENAL (in vivo and in vitro, human kinase)
- Ndrg1 (N-myc downstream regulated gene 1): T346 GtRsRsHtsEGPRsR (in vivo)
- Nedd4l (neural precursor cell expressed, developmentally down-regulated gene 4-like): S371 sSRLRsCsVTDTVAE (in vivo, human kinase); S477 IRRPRsLssPtVtLS (in vivo, human kinase); T396 TRRARSStVTGGEEP (in vivo, human kinase)
- Nos2 (nitric oxide synthase 2, inducible): S903 ILKPRYYsISSSQDH in FAD_binding_1 (in vitro); S733 VFTMRLKsQQNLQSE in FAD_binding_1 (in vitro)
- Prkaa2 (protein kinase, AMP-activated, alpha 2 catalytic subunit): S491 stPQRSCsAAGLHRA in AdenylateSensor (in vivo and in vitro, human kinase); T485 EQRsGSstPQRSCsA in AdenylateSensor (in vivo, human kinase)
- Trpv4 (transient receptor potential cation channel, subfamily V, member 4): S824 LRRDRWssVVPRVVE (in vivo, human kinase)
- Wnk4 (WNK lysine deficient protein kinase 4): S1196 PGIMRRNsLSGSSTG (in vitro, human kinase); S1169 SCRQRRLsKGsFPTS (in vivo and in vitro, human kinase)

Kinase: Sgk1 (serum/glucocorticoid regulated kinase 1)
